Regulon: FasR regulon
Species: Corynebacterium amycolatum SK46
Database: RegPrecise 3
Biological process: Fatty acid biosynthesis
Regulator family: TetR
Regulator locus tag: CORAM0001_1180
Regulog: FasR - Corynebacteriaceae
Regulator type: Transcription factor
Regulation mode: repressor
Size: 2 genes in 2 operons
Method: comparative genomics reconstruction; positions are relative to the first gene's start codon

Regulated operons:
Operon fasB
  Site: ACATGATGGATTCCTCATGA at -102 (score 5.8)
  fasB (CORAM0001_1183): [Acyl-carrier-protein] acetyl transferase of FASI (EC 2.3.1.38) / Enoyl-[acyl-carrier-protein] reductase of FASI (EC 1.3.1.9) / 3-hydroxypalmitoyl-[acyl-carrier-protein] dehydratase of FASI (EC 4.2.1.61) / [Acyl-carrier-protein] malonyl transferase of ...
Operon accD1
  Site: ACATGACTATTTCCTCACGT at -2 (score 5.7)
  accD1 (CORAM0001_2207): Propionyl-CoA carboxylase beta chain (EC 6.4.1.3)
